MNXR200278: reaction in the MetaNetX namespace

Reaction: malonyl-CoA (MNXM1106093) + [CorL polyketide synthase] intermediate III (MNXM1562816) + H(+) (MNXM1) = CO2 (MNXM13) + [CorL polyketide synthase]-intermediate IV (MNXM1562817) + CoA (MNXM727276)
Mass and charge balanced.

The same reaction in each source database:
- MetaCyc RXN-23774: [CorL polyketide synthase] intermediate III + malonyl-CoA + H+ => [CorL polyketide synthase]-intermediate IV + coenzyme A + CO2
